Candidate Homo sapiens genes, from OCR of the figure and alias matching: DUSP1, WFS1, NR4A1, BCL6B, LIFR, RANBP2, SULT1A1, EGR2, LRRC58, ZBTB41, APOLD1, GPR22, SOST

Caption: The DEGs with reversed mRNA levels in rat brains at 24 h after tMCAO under long-term and short-term anesthesia and gene-associated pathway annotations. Cytoscape 3.8.2 software was used for network construction. Involvement of the protein product of the gene in signaling pathway functioning is indicated by a line connecting the nodes. The KP, RP, and WP databases were used to annotate all clustered signaling pathways. Only DEGs and annotations with Padj < 0.05 were considered to be significant.
Paper: Isoflurane Anesthesia’s Impact on Gene Expression Patterns of Rat Brains in an Ischemic Stroke Model. Yana Y. Shpetko, et al. Genes (Basel). 2023 Jul;14(7):1448. PMC10379230, F5
Pathway figure: Isoflurane Anesthesia’s Impact on Gene Expression Patterns of Rat Brains in an Ischemic Stroke Model
